Ets1: innate immunity interactions
Curated in InnateDB. Organism: Mus musculus.

Ets1 interacts with Sell (physical association; Sell dna). chromatin immunoprecipitation assays, T cell, T-cell lymphoma cell, PMID 19041738
Ets1 interacts with Tal1 (physical association; Ets1 dna). chromatin immunoprecipitation assay, hematopoietic progenitor cell, hematopoietic cell line, PMID 19346495
Ets1 interacts with Trac (physical association; Trac dna). chromatin immunoprecipitation assay, thymocyte, PMID 19596981